ent-cassadiene hydroxylase
KEGG ortholog K21291
Symbol: CYP71Z7
EC: 1.14.14.69

[Reactions catalysed]
* ent-Cassa-12,15-diene + 3 [Reduced NADPH---hemoprotein reductase] + 3 Oxygen <=> ent-3beta-Hydroxycassa-12,15-dien-2-one + 3 [Oxidized NADPH---hemoprotein reductase] + 4 H2O (R11981)

[Pathways]
* Diterpenoid biosynthesis (map00904)
* Biosynthesis of secondary metabolites (map01110)

[Functional classification]
* KEGG Orthology (KO) > Brite Hierarchies > Protein families: metabolism > Cytochrome P450
* Enzymes > 1. Oxidoreductases > 1.14  Acting on paired donors, with incorporation or reduction of molecular oxygen > 1.14.14  With reduced flavin or flavoprotein as one donor, and incorporation of one atom of oxygen into the other donor > 1.14.14.69  ent-cassadiene hydroxylase
* Cytochrome P450 > Cytochrome P450, plant type > CYP71 family

[Genes in model organisms]
* Oryza sativa japonica (Japanese rice): CYP71Z7

[References]
* Wu Y et al. Parsing a multifunctional biosynthetic gene cluster from rice: Biochemical characterization of CYP71Z6 & 7. FEBS Lett 585:3446-51 (2011) doi:10.1016/j.febslet.2011.09.038
* Kitaoka N et al. Optimization of recombinant expression enables discovery of novel cytochrome P450 activity in rice diterpenoid biosynthesis. Appl Microbiol Biotechnol 99:7549-58 (2015) doi:10.1007/s00253-015-6496-2
